MNXR168298: reaction in the MetaNetX namespace

Reaction: (24S)-hydroxycholesterol + 1-hexadecanoyl-2-(9Z,12Z-octadecadienoyl)-sn-glycero-3-phosphocholine = 1-hexadecanoyl-sn-glycero-3-phosphocholine + (24S)-hydroxycholesterol 3-linoleoate
Mass and charge balanced.
Compounds:
- (24S)-hydroxycholesterol (MNXM1103818; chebi:34310), C27H46O2, charge 0, SMILES CC(C)[C@@H](O)CC[C@@H](C)[C@H]1CC[C@H]2[C@@H]3CC=C4C[C@@H](O)CC[C@]4(C)[C@H]3CC[C@]12C
- 1-hexadecanoyl-2-(9Z,12Z-octadecadienoyl)-sn-glycero-3-phosphocholine (MNXM1107143; chebi:73002), C42H80NO8P, charge 0, SMILES CCCCC/C=C\C/C=C\CCCCCCCC(=O)O[C@H](COC(=O)CCCCCCCCCCCCCCC)COP(=O)([O-])OCC[N+](C)(C)C
- 1-hexadecanoyl-sn-glycero-3-phosphocholine (MNXM1107742; chebi:72998), C24H50NO7P, charge 0, SMILES CCCCCCCCCCCCCCCC(=O)OC[C@@H](O)COP(=O)([O-])OCC[N+](C)(C)C
- (24S)-hydroxycholesterol 3-linoleoate (MNXM146670; chebi:82875), C45H76O3, charge 0, SMILES CCCCC/C=C\C/C=C\CCCCCCCC(=O)O[C@H]1CC[C@@]2(C)C(=CC[C@H]3[C@@H]4CC[C@H]([C@H](C)CC[C@H](O)C(C)C)[C@@]4(C)CC[C@@H]32)C1

The same reaction in each source database:
- Rhea 43224: (24S)-hydroxycholesterol + 1-hexadecanoyl-2-(9Z,12Z-octadecadienoyl)-sn-glycero-3-phosphocholine = (24S)-hydroxycholesterol 3-linoleoate + 1-hexadecanoyl-sn-glycero-3-phosphocholine
